EC 3.4.21.20: cathepsin G (BRENDA) (part 4 of 5)
Reaction: specificity similar to chymotrypsin C

Expression:
- both CatG activity and transcript level are elevated in peripheral blood mononuclear cells from type 1 diabetes mellitus patients. Vitamin D reduces CatG activity only in myeloid dendritic cells from healthy donors (down-regulated); Homo sapiens [Zou 2011]
- down-regulated (level of cathepsin G is reduced in peripheral polymorphonuclear leukocytes of hemodialysis patients, while the mRNA enzyme level is not different); Homo sapiens [Cohen-Mazor 2014]
- patients with atherosclerosis have significantly reduced plasma enzyme levels (down-regulated); Homo sapiens, Mus musculus [Wang 2014]
- up-regulated (higher expression of Cat-G in biopsies from patients with ulcerative colitis); Homo sapiens [Dabek 2009]
- up-regulated (increased expression at the tumor-bone interface); Mus musculus [Wilson 2010]
- up-regulated (up-regulated at the tumor-bone interface); Mus musculus [Wilson 2009b]

Localisation:
- azurophil granule; Homo sapiens, Mus musculus [Tschesche 1984, Mezyk-Kope? 2005, Rivera-Marrero 2004, Sun 2004, Burster 2010b]
- cell surface; Homo sapiens [Siao 2011, Penczek 2016]
- cell surface (active enzyme); Homo sapiens [Korkmaz 2008a]
- cell surface (expression at high levels on the surface of activated human neutrophils in catalytically active but inhibitor-resistant form); Homo sapiens [Campbell 2007]
- cytoplasmic vesicle; Homo sapiens [Biggs 2001]
- endocytic vesicle; Mus musculus, Homo sapiens [Burster 2010b]
- extracellular; Homo sapiens [Moriuchi 2000, Bonnefoy 2000]
- extracellular (active enzyme); Homo sapiens [Korkmaz 2008a]
- extracellular (enzyme is released on degranulation of neutrophils); Homo sapiens [Greco 2002]
- intracellular; Homo sapiens [Reich 2009]
- lysosome; Homo sapiens [Tschesche 1984, Barrett 1981, Burster 2004, Tausch 2009]
- lysosome (derived from primary murine microglia); Mus musculus [Burster 2007]
- lysosome (microglia-derived); Homo sapiens [Burster 2007]
- membrane; Homo sapiens [Maison 1991, Perrin 2010]
- nucleus (apoptotic NB4 cells); Homo sapiens [Biggs 2001]
- plasma membrane (mechanism by which the enzyme binds to activated human neutrophil plasma membranes, a functional active site is not required for binding, overview, inhibition of binding by 1. trypsin, chondroitinase ABC, and heparitinases, but not other glycanases, and by 2. purified chondroitin sulfates, heparan sulfate, and other sulfated molecules, but not by non-sulfated glycans, binding kinetics, overview); Homo sapiens [Campbell 2007]

Source tissue:
- no activity in HeLa cells; Homo sapiens [Biggs 2001]
- 4T1 cell (murine breast adenocarcinoma cell line); Mus musculus [Wilson 2008]
- artery wall (the enzyme is expressed in intimal and medial cells, particularly abundant in atheroma plaque); Homo sapiens [Legedz 2004]
- B-cell; Homo sapiens [Burster 2007]
- B-lymphoblastoid cell; Homo sapiens [Burster 2010b]
- B-lymphocyte; Homo sapiens [Burster 2004, Burster 2010b]
- blood; Homo sapiens [Wilson 2009a]
- blood plasma; Homo sapiens, Mus musculus [Wang 2014]
- breast adenocarcinoma cell line (C166 cells); Mus musculus [Wilson 2010]
- breast adenocarcinoma cell line (C166 tumor cells); Mus musculus [Wilson 2009b]
- bronchoalveolar lavage; Mus musculus [Farberman 2010]
- cardiomyocyte; Rattus norvegicus [Rafiq 2008]
- carotid artery; Homo sapiens [Legedz 2004]
- Cl-66 cell (mammary tumor cell); Mus musculus [Wilson 2009a]
- Cl-66 cell (murine breast adenocarcinoma cell line); Mus musculus [Wilson 2008]
- Cl-66M2 cell (breast adenocarcinoma cell line); Mus musculus [Wilson 2009a]
- Cl-66M2 cell (murine breast adenocarcinoma cell line); Mus musculus [Wilson 2008]
- colon; Homo sapiens [Dabek 2009]
- commercial preparation; Homo sapiens [Tani 2001]
- commercial preparation (from leukocytes); Homo sapiens [Bonnefoy 2000]
- commercial preparation (from neutrophils); Homo sapiens [Lesner 2008, Miyata 2007]
- dendritic cell; Homo sapiens [Burster 2007, Stoeckle 2009]
- endothelial cell; Homo sapiens, Mus musculus [Wang 2014]
- feces; Homo sapiens [Dabek 2009]
- HaCaT cell; Homo sapiens [Guo 2019]
- heart; Rattus norvegicus [Rafiq 2008]
- kidney; Sus scrofa, Homo sapiens [Rykl 2006]
- kidney (healthy and ischemic); Mus musculus [Shimoda 2007]
- leukocyte; Homo sapiens, Oryctolagus cuniculus, Canis lupus familiaris, Rattus norvegicus [Tschesche 1984, Bania 1999, Hof 1996, Cavarra 1995, Bjoerk 1991, Bjoerk 1990, Berlov 2001, Vagnoni 2001, Bonnefoy 2000, Gale 2008, Cohen-Mazor 2014]
- leukocyte (from patients with myeloid leukemia); Homo sapiens [Hogg 1993]
- leukocyte (neutrophil); Homo sapiens [Pidard 1994, Hogg 1993]
- lung; Mus musculus [Sedor 2006]
- lymphocyte; Homo sapiens [Peterszegi 2008]
- macrophage; Homo sapiens, Mus musculus [Biggs 2001, Wang 2014]
- mast cell; Homo sapiens [Biggs 2001, Helske 2006]
- MCF-7 cell; Homo sapiens [Yui 2005]
- microglia; Mus musculus, Homo sapiens [Burster 2007, Burster 2010b]
- monocyte; Homo sapiens [Ledoux 2003, Lim 2006, Miyata 2007, Burster 2010b]
- monocyte (Mycobacterium tuberculosis infection results in a cathepsin switch with down-regulation of cathepsin G rendering Mycobacterium tuberculosis bacilli more viable. Downregulation of cathepsin G in macrophages is advantageous to Mycobacterium tuberculosis bacilli and possibly is an important mechanism by which Mycobacterium tuberculosis is able to evade the host immune defense); Homo sapiens [Rivera-Marrero 2004]
- monocyte (enzyme synthesis); Homo sapiens [Korkmaz 2008a]
- myeloid cell line (myeloid dendritic cell1 and myeloid dendritic cell2); Homo sapiens [Burster 2010b]
- myocyte; Rattus norvegicus [Rafiq 2008]
- natural killer cell; Homo sapiens [Penczek 2016]
- NB-4 cell (leukemic cell line); Homo sapiens [Biggs 2001]
- neutrophil; Canis lupus familiaris, Homo sapiens, Rattus norvegicus, Mus musculus [Berlov 2001, Ledoux 2003, Biggs 2001, Mezyk-Kope? 2005, Tralau 2004, Stefansson 2004, de Garavilla 2005, Sun 2004, Lesner 2008, Rafiq 2008, Lim 2006, Wysocka 2007, Sedor 2006, Miyata 2007, Gale 2008, Sienczyk 2008, Korkmaz 2008b, Burster 2010a, Tausch 2009, Kudo 2009, Burster 2010b, Perrin 2010, Woloszynek 2012, Faraday 2013, Fu 2017]
- neutrophil; further papers [Eipper 2016, Thorpe 2018]
- neutrophil (azurophilic granule); Homo sapiens [Sambrano 2000]
- neutrophil (expression at high levels on the surface of activated human neutrophils in catalytically active but inhibitor-resistant form); Homo sapiens [Campbell 2007]
- neutrophil (polymorphonuclear cells, enzyme synthesis); Homo sapiens [Korkmaz 2008a]
- neutrophil (polymorphonuclear leukocyte, in azurophilic granules); Homo sapiens [Greco 2002]
- neutrophil (secretion); Homo sapiens [Moriuchi 2000]
- neutrophil (synthesis and secretion); Mus musculus [Shimoda 2007]
- PBMC cell; Homo sapiens [Stoeckle 2009]
- PBMC cell (peripheral blood mononuclear cell); Homo sapiens [Wilson 2009a]
- peripheral blood mononuclear cell; Homo sapiens [Reich 2009, Zou 2011]
- plasmacytoid dendritic cell; Homo sapiens [Burster 2010b]
- platelet; Homo sapiens [Sambrano 2000]
- polymorphonuclear leukocyte; Homo sapiens [Burster 2010b]
- polymorphonuclear neutrophil; Homo sapiens [Siao 2011]
- RAW-264.7 cell (monocyte/macrophage cell line); Mus musculus [Wilson 2009a]
- smooth muscle cell; Homo sapiens, Mus musculus [Wang 2014]
- spleen; Homo sapiens, Bos taurus [Tschesche 1984, Starkey 1976a, Starkey 1976b, Palesch 2011]
- sputum; Homo sapiens [Shao 2005, Burster 2010a]
- sputum (from humans with cystic fibrosis); Homo sapiens [Robledo 2003]
- sputum (purulent); Homo sapiens [Duranton 1998, Ermolieff 1994, Campbell 2007]
- synovial fluid (of patients with rheumatoid arthritis and osteoarthritis); Homo sapiens [Miyata 2007]
- synovial tissue rheumatoid; Homo sapiens [Saklatvala 1980]
- T-lymphocyte; Homo sapiens, Mus musculus [Wang 2014]
- thymic cortical epithelial cell; Homo sapiens [Burster 2010b]
- thymus; Homo sapiens [Stoeckle 2009]
- U-937 cell; Homo sapiens [Maison 1991]

Post-translational modification:
- glycoprotein; Canis lupus familiaris [Berlov 2001]
- glycoprotein (the enzyme contains one glycosylation site); Homo sapiens [Korkmaz 2008a]
- side-chain modification (glycoprotein); Homo sapiens, Rattus norvegicus [Tschesche 1984, Groutas 1992, Bjoerk 1990]

Variants:
- acute inflammatory response components are decreased by more than 50% in kidneys from cathepsin G-deficient versus wild-type mice, ischemic kidneys from cathepsin G-deficient mice have a 70% decrease in tubular cell apoptosis with little detectable collagen deposition, phenotypes, overview; Mus musculus [Shimoda 2007]
- no increased cytokine production and increased bacterial reduction by phagocytosis in infected lungs of enzyme-deficient mice compared to wild-type mice, overview; Mus musculus [Sedor 2006]
- when microglia are treated with interferon-gamma to mimic a T helper type 1-biased cytokine milieu in multiple sclerosis, CatG is drastically down-regulated resulting in significantly increased stability of myelin basic protein and a selective lack of CatG-derived proteolytic fragments; Mus musculus [Burster 2007]
- A226E (the missense mutation creates tryptic activity in human cathepsin G); Homo sapiens [Raymond 2010]
- A226E (the mutant of mouse cathepsin G acquires tryptic activity and human ability to activate prourokinase); Mus musculus [Raymond 2010]
- A226E (the substitution at the bottom of the cathepsin G S1 pocket allows cathepsin G to accommodate a Lys residue at P1); Homo sapiens [Korkmaz 2011]
- S189A/A226E (the mutant shows decreased catalytic efficiency compared to the wild type enzyme and develops Lys-thioesterase activity); Mus musculus [Raymond 2010]

Subunits:
- MALDI-TOF mass spectrometrical peptide finger printing, overview; Sus scrofa [Rykl 2006]
- x * 25500, SDS-PAGE; Canis lupus familiaris [Berlov 2001]
- x * 27000, SDS-PAGE; Oryctolagus cuniculus [Cavarra 1995]
- x * 28000, SDS-PAGE; Bos taurus, Homo sapiens [Palesch 2011, Thorpe 2018]
- x * 28500; Homo sapiens [Korkmaz 2008a]
- x * 28500, SDS-PAGE; Homo sapiens [Eipper 2016]
- x * 29400, SDS-PAGE; Canis lupus familiaris [Bjoerk 1991]
- x * 30000, SDS-PAGE; Homo sapiens [Barrett 1981, Heck 1986, Cohen-Mazor 2014]
- monomer (1 * 28400, SDS-PAGE); Rattus norvegicus [Bjoerk 1990]

Molecular weight:
- 17000 Da (gel filtration); Homo sapiens [Starkey 1976b]
- 23500 Da (gel filtration); Canis lupus familiaris [Berlov 2001]
- 25500 Da (x * 25500, SDS-PAGE); Canis lupus familiaris [Berlov 2001]
- 26000 Da (MALDI-TOF); Homo sapiens [Tausch 2009]
- 27000 Da (x * 27000, SDS-PAGE); Oryctolagus cuniculus [Cavarra 1995]
- 28000 Da (x * 28000, SDS-PAGE); Bos taurus [Palesch 2011]
- 28400 Da (1 * 28400, SDS-PAGE); Rattus norvegicus [Bjoerk 1990]
- 28500 Da (x * 28500); Homo sapiens [Korkmaz 2008a]
- 28900 Da (calculated); Rattus norvegicus [Bjoerk 1990]
- 29400 Da (x * 29400, SDS-PAGE); Canis lupus familiaris [Bjoerk 1991]
- 30000 Da (x * 30000, SDS-PAGE); Homo sapiens [Barrett 1981, Heck 1986, Cohen-Mazor 2014]
- 39000 Da (Western blot); Homo sapiens [Dabek 2009]

pH optimum:
- 5 (assay at); Homo sapiens [Reich 2009]
- 5.5 (assay at); Homo sapiens [Vagnoni 2001, Lim 2006]
- 6.8; Homo sapiens [Virca 1984]
- 7-9; Canis lupus familiaris [Berlov 2001]
- 7.2 (assay at); Homo sapiens [Miyata 2007]
- 7.4 (assay at); Homo sapiens [Ledoux 2003, Tausch 2009]
- 7.4 (cleavage of high molecular mass kininogen); Homo sapiens [Selim 2001]
- 7.5; Homo sapiens [Tschesche 1984, Korkmaz 2008a]
- 7.5 (assay at); Homo sapiens [Lesner 2008, Wysocka 2007]
- 7.5-8; Homo sapiens [Starkey 1976a]
- 8-8.5; Rattus norvegicus [Bjoerk 1990]
- 8.4; Rattus norvegicus [Virca 1984]

References:
[Tschesche 1984] Tschesche, H.; Wenzel, H.R.; Engelbrecht, S.; Schnabel, E. Cathepsin G (1984), Methods Enzym. Anal. , 3rd Ed. (Bergmeyer, H. U. , ed. ), 5, 164-170.
[Barrett 1981] Barrett, A.J. Cathepsin G (1981), Methods Enzymol., 80, 561-565.
[Heck 1986] Heck, L.W.; Rostand, K.S.; Hunter, F.A.; Bhown, A. Isolation, characterization, and amino-terminal amino acid sequence analysis of human neutrophil cathepsin G from normal donors (1986), Anal. Biochem., 158, 217-227.
[Virca 1984] Virca, G.D.; Metz, G.; Schnebli, H.P. Similarities between human and rat leukocyte elastase and cathepsin G (1984), Eur. J. Biochem., 144, 1-9.
[Starkey 1976a] Starkey, P.M.; Barrett, A.J. Human cathepsin G (1976), J. Biochem., 155, 273-278.
[Starkey 1976b] Starkey, P.M.; Barret, A.J. Neutral proteinases of human spleen. Purification and criteria for homogeneity of elastase and cathepsin G (1976), Biochem. J., 155, 255-263.
[Saklatvala 1980] Saklatvala, J.; Barrett, A.J. Identification of proteinases in rheumatoid synovium. Detection of leukocyte elastase cathepsin G and another serine proteinase (1980), Biochim. Biophys. Acta, 615, 167-177.
[Duranton 1998] Duranton, J.; Adam, C.; Bieth, J.G. Kinetic mechanism of the inhibition of cathepsin G by alpha 1-antichymotrypsin and alpha 1-proteinase inhibitor (1998), Biochemistry, 37, 11239-11245.
[Bania 1999] Bania, J.; Stachowiak, D.; Polanowski, A. Primary structure and properties of the cathepsin G/chymotrypsin inhibitor from the larval hemolymph of Apis mellifera (1999), Eur. J. Biochem., 262, 680-687.
[Ermolieff 1994] Ermolieff, J.; Boudier, C.; Laine, A.; Meyer, B.; Bieth, J.G. Heparin protects cathepsin G against inhibition by protein proteinase inhibitor (1994), J. Biol. Chem., 269, 29502-29508.
[Pidard 1994] Pidard, D.; Renesto, P.; Berndt, M.C.; Rabhi, S.; Clemetsons, K.J.; Chignard, M. Neutrophil proteinase cathepsin G is proteolytically active on the human platelet glycoprotein Ib-IX receptor: characterization of the cleavage sites within the glycoprotein Ib alpha subunit (1994), Biochem. J., 303, 489-498.
[Hogg 1993] Hogg, P.J.; Owensby, D.A.; Chesterman, C.N. Thrombospondin 1 is a tight-binding competitive inhibitor of neutrophil cathepsin G. Determination of the kinetic mechanism of inhibition and localization of cathepsin G binding to the thrombospondin 1 type 3 repeats (1993), J. Biol. Chem., 268, 21811-21818.
[Groutas 1992] Groutas, W.C.; Brubaker, M.J.; Verkataraman, R.; Epp, J.B.; Stang, M.A.; McClenahan, J.J. Inhibitors of human neutrophil cathepsin G: structural and biochemical studies (1992), Arch. Biochem. Biophys., 294, 114-146.
[Hof 1996] Hof, P.; Mayr, I.; Huber, R.; Korzus, E.; Potempa, J.; Travis, J.; Powers, J.C.; Bode, W. The 1.8 A crystal structure of human cathepsin G in complex with Suc-Val-Pro-PheP-(OPh)2: a Janus-faced proteinase with two opposite specificities (1996), EMBO J., 15, 5481-5491.
[Cavarra 1995] Cavarra, E.; Santucci, A.; Lungarella, G. Purification and N-terminal amino-acid sequence analysis of rabbit neutrophil cathepsin G (1995), Biol. Chem. Hoppe-Seyler, 376, 371-377.
[Bjoerk 1991] Bjoerk, P.; Ohlsson, K. Release of dog polymorphonuclear leukocyte cathepsin G, normally and in endotoxin and pancreatitic shock. Isolation and partial characterization of dog polymorphonuclear leukocyte cathepsin G (1991), Biol. Chem. Hoppe-Seyler, 372, 419-426.
[Bjoerk 1990] Bjoerk, P.; Ohlsson, K. Purification and N-terminal amino-acid sequence analysis of rat polymorphonuclear leukocyte cathepsin G (1990), Biol. Chem. Hoppe-Seyler, 371, 595-601.
[Maison 1991] Maison, C.M.; Villiers, C.L.; Colomb, M.G. Proteolysis of C3 on U937 cell plasma membranes. Purification of cathepsin G (1991), J. Immunol., 147, 921-926.
[Tani 2001] Tani, K.; Murphy, W.J.; Chertov, O.; Oppenheim, J.J.; Wang, J.M. The neutrophil granule protein cathepsin G activates murine T lymphocytes and upregulates antigen-specific IG production in mice (2001), Biochem. Biophys. Res. Commun., 282, 971-976.
[Berlov 2001] Berlov, M.N.; Lodygin, P.A.; Andreeva, Y.V.; Kokryakov, V.N. Isolation and some physical and chemical properties of elastase and cathepsin G from dog neutrophils (2001), Biochemistry (Moscow), 66, 1008-1013.
[Vagnoni 2001] Vagnoni, L.M.; Gronostaj, M.; Kerrigan, J.E. 6-Acylamino-2-[(ethylsulfonyl)oxy]-1H-isoindole-1,3-diones mechanism-based inhibitors of human leukocyte elastase and cathepsin G: effect of chirality in the 6-acylamino substituent on inhibitory potency and selectivity (2001), Bioorg. Med. Chem., 9, 637-645.
[Robledo 2003] Robledo, O.; Papaioannou, A.; Ochietti, B.; Beauchemin, C.; Legault, D.; Cantin, A.; King, P.D.; Daniel, C.; Alakhov, V.Y.; Potworowski, E.F.; St-Pierre, Y. ICAM-1 isoforms: specific activity and sensitivity to cleavage by leukocyte elastase and cathepsin G (2003), Eur. J. Immunol., 33, 1351-1360.
[Ledoux 2003] Ledoux, D.; Merciris, D.; Barritault, D.; Caruelle, J.P. Heparin-like dextran derivatives as well as glycosaminoglycans inhibit the enzymatic activity of human cathepsin G (2003), FEBS Lett., 537, 23-29.
[Selim 2001] Selim, T.E.; Ghoneim, H.R.; Abdel Ghaffar, H.A.; Colman, R.W.; Dela Cadena, R.A. High molecular mass kininogen inhibits cathepsin G-induced platelet activation by forming a complex with cathepsin G (2001), Hematol. J., 2, 371-377.
[Greco 2002] Greco, M.N.; Hawkins, M.J.; Powell, E.T.; Almond, H.R., Jr.; Corcoran, T.W.; de Garavilla, L.; Kauffman, J.A.; Recacha, R.; Chattopadhyay, D.; Andrade-Gordon, P.; Maryanoff, B.E. Nonpeptide inhibitors of cathepsin G: optimization of a novel beta-ketophosphonic acid lead by structure-based drug design (2002), J. Am. Chem. Soc., 124, 3810-3811.
[Sambrano 2000] Sambrano, G.R.; Huang, W.; Faruqi, T.; Mahrus, S.; Craik, C.; Coughlin, S.R. Cathepsin G activates protease-activated receptor-4 in human platelets (2000), J. Biol. Chem., 275, 6819-6823.
[Moriuchi 2000] Moriuchi, H.; Moriuchi, M.; Fauci, A.S. Cathepsin G, a neutrophil-derived serine protease, increases susceptibility of macrophages to acute human immunodeficiency virus type 1 infection (2000), J. Virol., 74, 6849-6855.
[Biggs 2001] Biggs, J.R.; Yang, J.; Gullberg, U.; Muchardt, C.; Yaniv, M.; Kraft, A.S. The human brm protein is cleaved during apoptosis: the role of cathepsin G (2001), Proc. Natl. Acad. Sci. USA, 98, 3814-3819.
[Bonnefoy 2000] Bonnefoy, A.; Legrand, C. Proteolysis of subendothelial adhesive glycoproteins (fibronectin, thrombospondin, and von Willebrand factor) by plasmin, leukocyte cathepsin G, and elastase (2000), Thromb. Res., 98, 323-332.
[Mezyk-Kope? 2005] Mezyk-Kope?, R.; Bzowska, M.; Bzowska, M.; Mickowska, B.; Mak, P.; Potempa, J.; Bereta, J. Effects of elastase and cathepsin G on the levels of membrane and soluble TNFalpha (2005), Biol. Chem., 386, 801-811.
[Yui 2005] Yui, S.; Tomita, K.; Kudo, T.; Ando, S.; Yamazaki, M. Induction of multicellular 3-D spheroids of MCF-7 breast carcinoma cells by neutrophil-derived cathepsin G and elastase (2005), Cancer Sci., 96, 560-570.
[Helske 2006] Helske, S.; Syvaeranta, S.; Kupari, M.; Lappalainen, J.; Laine, M.; Lommi, J.; Turto, H.; Maeyraenpaeae, M.; Werkkala, K.; Kovanen, P.T.; Lindstedt, K.A. Possible role for mast cell-derived cathepsin G in the adverse remodelling of stenotic aortic valves (2006), Eur. Heart J., 27, 1495-1504.
[Tralau 2004] Tralau, T.; Meyer-Hoffert, U.; Schroeder, J.M.; Wiedow, O. Human leukocyte elastase and cathepsin G are specific inhibitors of C5a-dependent neutrophil enzyme release and chemotaxis (2004), Exp. Dermatol., 13, 316-325.
[Rivera-Marrero 2004] Rivera-Marrero, C.A.; Stewart, J.; Shafer, W.M.; Roman, J. The down-regulation of cathepsin G in THP-1 monocytes after infection with Mycobacterium tuberculosis is associated with increased intracellular survival of bacilli (2004), Infect. Immun., 72, 5712-5721.
[Stefansson 2004] Stefansson, S.; Yepes, M.; Gorlatova, N.; Day, D.E.; Moore, E.G.; Zabaleta, A.; McMahon, G.A.; Lawrence, D.A. Mutants of plasminogen activator inhibitor-1 designed to inhibit neutrophil elastase and cathepsin G are more effective in vivo than their endogenous inhibitors (2004), J. Biol. Chem., 279, 29981-29987.
[de Garavilla 2005] de Garavilla, L.; Greco, M.N.; Sukumar, N.; Chen, Z.W.; Pineda, A.O.; Mathews, F.S.; Di Cera, E.; Giardino, E.C.; Wells, G.I.; Haertlein, B.J.; Kauffman, J.A.; Corcoran, T.W.; Derian, C.K.; Eckardt, A.J.; Damiano, B.P.; Andrade-Gordon, P.; Maryanoff, B.E. A novel, potent dual inhibitor of the leukocyte proteases cathepsin G and chymase: molecular mechanisms and anti-inflammatory activity in vivo (2005), J. Biol. Chem., 280, 18001-18007.
[Shao 2005] Shao, B.; Belaaouaj, A.; Verlinde, C.L.; Fu, X.; Heinecke, J.W. Methionine sulfoxide and proteolytic cleavage contribute to the inactivation of cathepsin G by hypochlorous acid: an oxidative mechanism for regulation of serine proteinases by myeloperoxidase (2005), J. Biol. Chem., 280, 29311-29321.
[Legedz 2004] Legedz, L7.; Randon, J.; Sessa, C.; Baguet, J.P.; Feugier, P.; Cerutti, C.; McGregor, J.; Bricca, G. Cathepsin G is associated with atheroma formation in human carotid artery (2004), J. Hypertens., 22, 157-166.
[Burster 2004] Burster, T.; Beck, A.; Tolosa, E.; Marin-Esteban, V.; Roetzschke, O.; Falk, K.; Lautwein, A.; Reich, M.; Brandenburg, J.; Schwarz, G.; Wiendl, H.; Melms, A.; Lehmann, R.; Stevanovic, S.; Kalbacher, H.; Driessen, C. Cathepsin G, and not the asparagine-specific endoprotease, controls the processing of myelin basic protein in lysosomes from human B lymphocytes (2004), J. Immunol., 172, 5495-5503.
[Sun 2004] Sun, R.; Iribarren, P.; Zhang, N.; Zhou, Y.; Gong, W.; Cho, E.H.; Lockett, S.; Chertov, O.; Bednar, F.; Rogers, T.J.; Oppenheim, J.J.; Wang, J.M. Identification of neutrophil granule protein cathepsin G as a novel chemotactic agonist for the G protein-coupled formyl peptide receptor (2004), J. Immunol., 173, 428-436.
[Shimoda 2007] Shimoda, N.; Fukazawa, N.; Nonomura, K.; Fairchild, R.L. Cathepsin G is required for sustained inflammation and tissue injury after reperfusion of ischemic kidneys (2007), Am. J. Pathol., 170, 930-940.
[Lesner 2008] Lesner, A.; Wysocka, M.; Guzow, K.; Wiczk, W.; Legowska, A.; Rolka, K. Development of sensitive cathepsin G fluorogenic substrate using combinatorial chemistry methods (2008), Anal. Biochem., 375, 306-312.
[Korkmaz 2008a] Korkmaz, B.; Moreau, T.; Gauthier, F. Neutrophil elastase, proteinase 3 and cathepsin G: physicochemical properties, activity and physiopathological functions (2008), Biochimie, 90, 227-242.
[Rafiq 2008] Rafiq, K.; Hanscom, M.; Valerie, K.; Steinberg, S.F.; Sabri, A. Novel mode for neutrophil protease cathepsin G-mediated signaling: membrane shedding of epidermal growth factor is required for cardiomyocyte anoikis (2008), Circ. Res., 102, 32-41.
[Burster 2007] Burster, T.; Beck, A.; Poeschel, S.; Oren, A.; Baechle, D.; Reich, M.; Roetzschke, O.; Falk, K.; Boehm, B.O.; Youssef, S.; Kalbacher, H.; Overkleeft, H.; Tolosa, E.; Driessen, C. Interferon-gamma regulates cathepsin G activity in microglia-derived lysosomes and controls the proteolytic processing of myelin basic protein in vitro (2007), Immunology, 121, 82-93.
[Campbell 2007] Campbell, E.J.; Owen, C.A. The sulfate groups of chondroitin sulfate- and heparan sulfate-containing proteoglycans in neutrophil plasma membranes are novel binding sites for human leukocyte elastase and cathepsin G (2007), J. Biol. Chem., 282, 14645-14654.
[Rykl 2006] Rykl, J.; Thiemann, J.; Kurzawski, S.; Pohl, T.; Gobom, J.; Zidek, W.; Schlueter, H. Renal cathepsin G and angiotensin II generation (2006), J. Hypertens., 24, 1797-1807.
[Lim 2006] Lim, J.K.; Lu, W.; Hartley, O.; DeVico, A.L. N-terminal proteolytic processing by cathepsin G converts RANTES/CCL5 and related analogs into a truncated 4-68 variant (2006), J. Leukoc. Biol., 80, 1395-1404.
[Wysocka 2007] Wysocka, M.; Legowska, A.; Bulak, E.; Jaskiewicz, A.; Miecznikowska, H.; Lesner, A.; Rolka, K. New chromogenic substrates of human neutrophil cathepsin G containing non-natural aromatic amino acid residues in position P1 selected by combinatorial chemistry methods (2007), Mol. Divers., 11, 93-99.
[Sedor 2006] Sedor, J.; Hogue, L.; Akers, K.; Boslaugh, S.; Schreiber, J.; Ferkol, T. Cathepsin-G interferes with clearance of Pseudomonas aeruginosa from mouse lungs (2006), Pediatr. Res., 61, 26-31.
[Miyata 2007] Miyata, J.; Tani, K.; Sato, K.; Otsuka, S.; Urata, T.; Lkhagvaa, B.; Furukawa, C.; Sano, N.; Sone, S. Cathepsin G: the significance in rheumatoid arthritis as a monocyte chemoattractant (2007), Rheumatol. Int., 27, 375-382.
[Gale 2008] Gale, A.J.; Rozenshteyn, D. Cathepsin G, a leukocyte protease, activates coagulation factor VIII (2008), Thromb. Haemost., 99, 44-51.
[Peterszegi 2008] Peterszegi, G.; Texier, S.; Robert, A.M.; Moulias, R.; Robert, L. Increased elastase and cathepsin G activity in activated lymphocytes from aged patients Role of denutrition and dementia (2008), Arch. Gerontol. Geriatr., 25, 285-298.
[Sienczyk 2008] Sienczyk, M.; Lesner, A.; Wysocka, M.; Legowska, A.; Pietrusewicz, E.; Rolka, K.; Oleksyszyn, J. New potent cathepsin G phosphonate inhibitors (2008), Bioorg. Med. Chem., 16, 8863-8867.
[Wilson 2008] Wilson, T.J.; Nannuru, K.C.; Futakuchi, M.; Sadanandam, A.; Singh, R.K. Cathepsin G enhances mammary tumor-induced osteolysis by generating soluble receptor activator of nuclear factor-kappaB ligand (2008), Cancer Res., 68, 5803-5811.
[Wilson 2009a] Wilson, T.J.; Nannuru, K.C.; Singh, R.K. Cathepsin G recruits osteoclast precursors via proteolytic activation of protease-activated receptor-1 (2009), Cancer Res., 69, 3188-3195.
[Stoeckle 2009] Stoeckle, C.; Sommandas, V.; Adamopoulou, E.; Belisle, K.; Schiekofer, S.; Melms, A.; Weber, E.; Driessen, C.; Boehm, B.O.; Tolosa, E.; Burster, T. Cathepsin G is differentially expressed in primary human antigen-presenting cells (2009), Cell. Immunol., 255, 41-45.
[Korkmaz 2008b] Korkmaz, B.; Attucci, S.; Juliano, M.A.; Kalupov, T.; Jourdan, M.L.; Juliano, L.; Gauthier, F. Measuring elastase, proteinase 3 and cathepsin G activities at the surface of human neutrophils with fluorescence resonance energy transfer substrates (2008), Nat. Protoc., 3, 991-1000.
[Dabek 2009] Dabek, M.; Ferrier, L.; Roka, R.; Gecse, K.; Annahazi, A.; Moreau, J.; Escourrou, J.; Cartier, C.; Chaumaz, G.; Leveque, M.; Ait-Belgnaoui, A.; Wittmann, T.; Theodorou, V.; Bueno, L. Luminal cathepsin g and protease-activated receptor 4: a duet involved in alterations of the colonic epithelial barrier in ulcerative colitis (2009), Am. J. Pathol., 175, 207-214.
[Wilson 2010] Wilson, T.J.; Nannuru, K.C.; Futakuchi, M.; Singh, R.K. Cathepsin G-mediated enhanced TGF-beta signaling promotes angiogenesis via upregulation of VEGF and MCP-1 (2010), Cancer Lett., 288, 162-169.
[Farberman 2010] Farberman, M.M.; Akers, K.T.; Malone, J.P.; Erdman-Gilmore, P.; Townsend, R.R.; Ferkol, T. Airway proteins involved in bacterial clearance susceptible to cathepsin G proteolysis (2010), Eur. Respir. J., 35, 410-417.
[Burster 2010a] Burster, T.; Macmillan, H.; Hou, T.; Schilling, J.; Truong, P.; Boehm, B.O.; Zou, F.; Lau, K.; Strohman, M.; Schaffert, S.; Busch, R.; Mellins, E.D. Masking of a cathepsin G cleavage site in vivo contributes to the proteolytic resistance of major histocompatibility complex class II molecules (2010), Immunology, 130, 436-46.
[Tausch 2009] Tausch, L.; Henkel, A.; Siemoneit, U.; Poeckel, D.; Kather, N.; Franke, L.; Hofmann, B.; Schneider, G.; Angioni, C.; Geisslinger, G.; Skarke, C.; Holtmeier, W.; Beckhaus, T.; Karas, M.; Jauch, J.; Werz, O. Identification of human cathepsin G as a functional target of boswellic acids from the anti-inflammatory remedy frankincense (2009), J. Immunol., 183, 3433-3442.
[Kudo 2009] Kudo, T.; Kigoshi, H.; Hagiwara, T.; Takino, T.; Yamazaki, M.; Yui, S. Cathepsin G, a neutrophil protease, induces compact cell-cell adhesion in MCF-7 human breast cancer cells (2009), Mediators Inflamm., 2009, 850940.
[Wilson 2009b] Wilson, T.J.; Nannuru, K.C.; Singh, R.K. Cathepsin G-mediated activation of pro-matrix metalloproteinase 9 at the tumor-bone interface promotes transforming growth factor-beta signaling and bone destruction (2009), Mol. Cancer Res., 7, 1224-1233.
[Reich 2009] Reich, M.; Lesner, A.; Legowska, A.; Sienczyk, M.; Oleksyszyn, J.; Boehm, B.O.; Burster, T. Application of specific cell permeable cathepsin G inhibitors resulted in reduced antigen processing in primary dendritic cells (2009), Mol. Immunol., 46, 2994-2999.
[Burster 2010b] Burster, T.; Macmillan, H.; Hou, T.; Boehm, B.O.; Mellins, E.D. Cathepsin G: roles in antigen presentation and beyond (2010), Mol. Immunol., 47, 658-665.
[Palesch 2011] Palesch, D.; Sienczyk, M.; Oleksyszyn, J.; Reich, M.; Wieczerzak, E.; Boehm, B.O.; Burster, T. Was the serine protease cathepsin G discovered by S. G. Hedin in 1903 in bovine spleen? (2011), Acta Biochim. Pol., 58, 39-44.
[Korkmaz 2011] Korkmaz, B.; Jegot, G.; Lau, L.C.; Thorpe, M.; Pitois, E.; Juliano, L.; Walls, A.F.; Hellman, L.; Gauthier, F. Discriminating between the activities of human cathepsin G and chymase using fluorogenic substrates (2011), FEBS J., 278, 2635-2646.
[Raymond 2010] Raymond, W.W.; Trivedi, N.N.; Makarova, A.; Ray, M.; Craik, C.S.; Caughey, G.H. How immune peptidases change specificity: cathepsin G gained tryptic function but lost efficiency during primate evolution (2010), J. Immunol., 185, 5360-5368.
[Siao 2011] Siao, S.C.; Li, K.J.; Hsieh, S.C.; Wu, C.H.; Lu, M.C.; Tsai, C.Y.; Yu, C.L. Tamm-Horsfall glycoprotein enhances PMN phagocytosis by binding to cell surface-expressed lactoferrin and cathepsin G that activates MAP kinase pathway (2011), Molecules, 16, 2119-2134.
[Zou 2011] Zou, F.; Schaefer, N.; Palesch, D.; Bruecken, R.; Beck, A.; Sienczyk, M.; Kalbacher, H.; Sun, Z.; Boehm, B.O.; Burster, T. Regulation of cathepsin G reduces the activation of proinsulin-reactive T cells from type 1 diabetes patients (2011), PLoS ONE, 6, e22815.
[Perrin 2010] Perrin, J.; Lecompte, T.; Tournier, A.; Morlon, L.; Marchand-Arvier, M.; Vigneron, C. In vitro effects of human neutrophil cathepsin G on thrombin generation: Both acceleration and decreased potential (2010), Thromb. Haemost., 104, 514-522.
[Wang 2014] Wang, J.; Sjoeberg, S.; Tang, T.T.; Ooerni, K.; Wu, W.; Liu, C.; Secco, B.; Tia, V.; Sukhova, G.K.; Fernandes, C.; Lesner, A.; Kovanen, P.T.; Libby, P.; Cheng, X.; Shi, G.P. Cathepsin G activity lowers plasma LDL and reduces atherosclerosis (2014), Biochim. Biophys. Acta, 1842, 2174-2183.
[Cohen-Mazor 2014] Cohen-Mazor, M.; Mazor, R.; Kristal, B.; Sela, S. Elastase and cathepsin G from primed leukocytes cleave vascular endothelial cadherin in hemodialysis patients (2014), BioMed Res. Int., 2014, 459640.
[Woloszynek 2012] Woloszynek, J.C.; Hu, Y.; Pham, C.T. Cathepsin G-regulated release of formyl peptide receptor agonists modulate neutrophil effector functions (2012), J. Biol. Chem., 287, 34101-34109.
[Faraday 2013] Faraday, N.; Schunke, K.; Saleem, S.; Fu, J.; Wang, B.; Zhang, J.; Morrell, C.; Dore, S. Cathepsin G-dependent modulation of platelet thrombus formation in vivo by blood neutrophils (2013), PLoS ONE, 8, e71447.
[Guo 2019] Guo, J.; Tu, J.; Hu, Y.; Song, G.; Yin, Z. Cathepsin G cleaves and activates IL-36gamma and promotes the inflammation of psoriasis (2019), Drug Des. Devel. Ther., 13, 581-588 .
[Penczek 2016] Penczek, A.; Sienczyk, M.; Wirtz, C.R.; Burster, T. Cell surface cathepsin G activity differs between human natural killer cell subsets (2016), Immunol. Lett., 179, 80-84 .
[Fu 2017] Fu, Z.; Thorpe, M.; Alemayehu, R.; Roy, A.; Kervinen, J.; de Garavilla, L.; Abrink, M.; Hellman, L. Highly selective cleavage of cytokines and chemokines by the human mast cell chymase and neutrophil cathepsin G (2017), J. Immunol., 198, 1474-1483 .
[Eipper 2016] Eipper, S.; Steiner, R.; Lesner, A.; Sienczyk, M.; Palesch, D.; Halatsch, M.E.; Zaczynska, E.; Heim, C.; Hartmann, M.D.; Zimecki, M.; Wirtz, C.R.; Burster, T. Lactoferrin is an allosteric enhancer of the proteolytic activity of cathepsin G (2016), PLoS ONE, 11, e0151509 .
[Thorpe 2018] Thorpe, M.; Fu, Z.; Chahal, G.; Akula, S.; Kervinen, J.; de Garavilla, L.; Hellman, L. Extended cleavage specificity of human neutrophil cathepsin G A low activity protease with dual chymase and tryptase-type specificities (2018), PLoS ONE, 13, e0195077 .